MNXR205367: reaction in the MetaNetX namespace

Reaction: (9S)-hydroperoxy-(10E,12Z)-octadecadienoate (MNXM1105885) + H(+) (MNXM1) + NADPH (MNXM738702) = 9-hydroxy-(10E,12Z)-octadecadienoate (MNXM1364489) + NADP(+) (MNXM5) + H2O (WATER)
Mass and charge balanced.
Compounds:
- (9S)-hydroperoxy-(10E,12Z)-octadecadienoate (MNXM1105885; chebi:60955), C18H31O4, charge -1, SMILES CCCCC/C=C\C=C\[C@H](CCCCCCCC(=O)[O-])OO
- H(+) (MNXM1; mnx:PROTON), H, charge 1, SMILES [H+]
- NADPH (MNXM738702; chebi:57783), C21H26N7O17P3, charge -4, SMILES NC(=O)C1=CN([C@@H]2O[C@H](COP(=O)([O-])OP(=O)([O-])OC[C@H]3O[C@@H](N4C=NC5=C4N=CN=C5N)[C@H](OP(=O)([O-])[O-])[C@@H]3O)[C@@H](O)[C@H]2O)C=CC1
- 9-hydroxy-(10E,12Z)-octadecadienoate (MNXM1364489; chebi:133820), C18H31O3, charge -1, SMILES CCCCC/C=C\C=C\C(O)CCCCCCCC(=O)[O-]
- NADP(+) (MNXM5; chebi:58349), C21H25N7O17P3, charge -3, SMILES NC(=O)C1=CC=C[N+]([C@@H]2O[C@H](COP(=O)([O-])OP(=O)([O-])OC[C@H]3O[C@@H](N4C=NC5=C4N=CN=C5N)[C@H](OP(=O)([O-])[O-])[C@@H]3O)[C@@H](O)[C@H]2O)=C1
- H2O (WATER; mnx:WATER), H2O, charge 0, SMILES [H]O[H]

The same reaction in each source database:
- VMH HMR_2438: h + Nicotinamide adenine dinucleotide phosphate - reduced + 9(S)-HPODE => Water + Nicotinamide adenine dinucleotide phosphate + 9-Hydroxyoctadecadienoate
